Reaction catalysed:
- GTP + H2O = GDP + phosphate + H(+)
Rhea reactions: GTP + H2O = GDP + phosphate + H(+) (RHEA:19669)

This is EC 3.6.5.1, heterotrimeric G-protein GTPase.
Class: Hydrolases (EC 3.-.-.-) > Acting on acid anhydrides (EC 3.6.-.-) > Acting on GTP; involved in cellular and subcellular movement (EC 3.6.5.-)
Comments:
- This group comprises GTP-hydrolyzing systems, where GTP and GDP alternate in binding.
- This group includes stimulatory and inhibitory G-proteins such as Gs, Gi, Go and Golf, targeting adenylate cyclase and/or K(+) and Ca(2+) channels; Gq stimulating phospholipase C; transducin activating cGMP phosphodiesterase; gustducin activating cAMP phosphodiesterase.
- Golf is instrumental in odor perception, transducin in vision and gustducin in taste recognition.
- At least 16 different alpha subunits (39-52 kDa), 5 beta subunits (36 kDa) and 12 gamma subunits (6-9 kDa) are known.
- Formerly EC 3.6.1.46.
